EC 4.2.3.82: alpha-santalene synthase

Class: Lyases (EC 4.-.-.-) > Carbon-oxygen lyases (EC 4.2.-.-) > Acting on phosphates (EC 4.2.3.-)
Reaction catalysed:
- (2E,6E)-farnesyl diphosphate = (+)-alpha-santalene + diphosphate
Rhea reactions: (2E,6E)-farnesyl diphosphate = (+)-alpha-santalene + diphosphate (RHEA:31435)
Comments:
- The enzyme synthesizes a mixture of sesquiterpenoids from (2E,6E)-farnesyl diphosphate.
- As well as (+)-alpha-santalene, (-)-beta-santalene and (-)-exo-alpha-bergamotene are formed with traces of (+)-epi-beta-santalene.
- See EC 4.2.3.81 and EC 4.2.3.83. cf. EC 4.2.3.50.
Cofactors recorded on its proteins: Mg(2+) (3), Mn(2+) (3)

Swiss-Prot proteins (3 in 3 organisms):
- Santalum album (Indian sandalwood): E3W202
- Santalum austrocaledonicum (Sandalwood): E3W203
- Santalum spicatum (Australian sandalwood): E3W204
